PCARE (Homo sapiens): relations recorded in Comparative Toxicogenomics Database

PCARE is affected by (-)-epigallocatechin 3-gallate [PMID 31195006]; aflatoxin B1 [PMID 27153756]; benzo[a]pyrene [PMID 27901495]; bisphenol A [PMID 31601247]; caffeine [PMID 31195006]; sunitinib [PMID 31533062]; triclosan [PMID 30510588].